L-glutamate 3(R)-hydroxylase
Rhea reaction RHEA:65752

Enzyme classification: EC 1.14.11.76, L-glutamate 3(R)-hydroxylase
Equation: L-glutamate + 2-oxoglutarate + O2 = (3R)-3-hydroxy-L-glutamate + succinate + CO2
Participants:
- L-glutamate [L-glutamate(1−)]: CHEBI:29985; formula C5H8NO4, charge -1; SMILES [NH3+][C@@H](CCC(=O)[O-])C(=O)[O-]
- 2-oxoglutarate [2-oxoglutarate(2−)]: CHEBI:16810; formula C5H4O5, charge -2; SMILES O=C([O-])CCC(=O)C(=O)[O-]
- O2 [dioxygen]: CHEBI:15379; formula O2, charge 0; SMILES O=O
- (3R)-3-hydroxy-L-glutamate [(3R)-3-hydroxy-L-glutamate(1−)]: CHEBI:155841; formula C5H8NO5, charge -1; SMILES [NH3+][C@H](C(=O)[O-])[C@H](O)CC(=O)[O-]
- succinate [succinate(2−)]: CHEBI:30031; formula C4H4O4, charge -2; SMILES O=C([O-])CCC(=O)[O-]
- CO2 [carbon dioxide]: CHEBI:16526; formula CO2, charge 0; SMILES O=C=O
Reaction SMILES (left to right): [NH3+][C@@H](CCC(=O)[O-])C(=O)[O-].O=C([O-])CCC(=O)C(=O)[O-].O=O>>[NH3+][C@H](C(=O)[O-])[C@H](O)CC(=O)[O-].O=C([O-])CCC(=O)[O-].O=C=O
Status: approved, chemically balanced.
Cross-references: MetaCyc RXN-21520

Enzymes curated in Swiss-Prot (1 proteins, 1 organisms):
- Amanita muscaria (strain Koide BX008): iboH, 2-oxoglutarate-dependent dioxygenase iboH (A0A0C2SRU5; physiological direction left-to-right; experimental; PMID:32233056)

Literature: PMID:32233056
